4alpha-methyl-5alpha-ergosta-8,14,24(28)-trien-3beta-ol (Homo sapiens): relations recorded in HumanCyc
Pathway Commons derived these pairs by rule from the database's reactions. Any PMIDs belong to those reactions, and may not test the pair.

4alpha-methyl-5alpha-ergosta-8,14,24(28)-trien-3beta-ol is produced from 4alpha-Methylfecosterol.